Relations of Homo sapiens NUP210L in Comparative Toxicogenomics Database, through Pathway Commons
Gene-to-gene relations here were derived automatically, often by joining two papers through a shared chemical. They need not mean that one gene acts on the other.

NUP210L has its state changed by CXCL8 [PMID 25435355, 28238931]; HSPA1A [PMID 25435355, 31730894].
NUP210L is affected by CGP 52608 [PMID 28238834]; aristolochic acid A [PMID 33212167]; benzo[a]pyrene [PMID 25435355, 27901495, 30157460]; benzo[e]pyrene [PMID 30157460]; cadmium atom [PMID 24376830]; folic acid [PMID 21867686]; methapyrilene [PMID 30157460]; methylisothiazolinone [PMID 31629900].
NUP210L is in a complex with RORA.